Pathway figure: Distinct Roles and Functions of M1 and M2 Macrophages
Paper: Tumor Microenvironmental Dynamics in Shaping Resistance to Therapeutic Interventions in Melanoma: A Narrative Review. Laci M. Turner, et al. Pharmaceuticals (Basel). 2025 Aug;18(8). PMC12389544, F2
Text mining of the figure suggests these Homo sapiens genes: CSF2, MIR21, IFNG, MIR155, STAT1, STAT3, STAT6

Caption: Distinct Roles and Functions of M1 and M2 Macrophages. This image was created in Biorender. Turner, L. (2025) https://app.biorender.com/illustrations/684359509b3f24b278204c4a?slideId=bf028f10-1653-44be-892b-db982d377b95. This figure shows an overview of M1 and M2 macrophage polarization and their roles in the TME. M1 macrophages (left) are anti-tumor and pro-inflammatory, activated by Th1 cytokines (tumor necrosis factor-alpha (TNF-α), colony-stimulating factor 2 (CSF2), toll-like receptors (TLRs), and lipopolysaccharide (LPS)), leading to interferon-gamma (IFN-γ), nuclear factor kappa B (NF-κβ), and miR155 activation. M1 macrophages increase interleukin (IL)-6, TNF, IL-12, and IL-23 while decreasing IL-10, promoting enhanced CD8+ T cell activity and apoptosis. They are associated with iron uptake, high reactive oxygen species (ROS), and STAT1 and STAT3 pathway activation. M2 macrophages (right) are pro-tumor and anti-inflammatory, induced by IL-4, IL-13, and miR21, leading to increased IL-10 and transforming growth factor-beta (TGF-β), which in turn enhance arginase expression and regulatory T cell (Treg) development. M2 macrophages are associated with iron release, folate metabolism, and activation of STAT3 and STAT6 pathways
